Pathway: L-asparagine biosynthesis
Organism: Streptococcus thermophilus (strain CNRZ 1066)

Class: Amino-acid biosynthesis

Sub-pathway: L-asparagine from L-aspartate (ammonia route)
Step 1 of 1: Aspartate--ammonia ligase, gene asnA (str0377), UniProt Q5M189, EC 6.3.1.1
  L-aspartate + NH4(+) + ATP = L-asparagine + AMP + diphosphate + H(+) [RHEA:11372]
  Location: Cytoplasm
  Evidence for the pathway: by sequence model
